MNXR119813: acyl-CoA 6-desaturase

Reaction: hexadecanoyl-CoA + 2 a reduced b-type cytochrome + O2 = (6Z)-hexadecenoyl-CoA + 2 an oxidized b-type cytochrome + 2 H2O
Not balanced or not checked.
Compounds:
- hexadecanoyl-CoA (MNXM1106160; chebi:57379), C37H62N7O17P3S, charge -4, SMILES CCCCCCCCCCCCCCCC(=O)SCCNC(=O)CCNC(=O)[C@H](O)C(C)(C)COP(=O)([O-])OP(=O)([O-])OC[C@H]1O[C@@H](N2C=NC3=C2N=CN=C3N)[C@H](O)[C@@H]1OP(=O)([O-])[O-]
- a reduced b-type cytochrome (MNXM726611; metacycM:Cytochromes-B-Reduced), C34H30FeN4O4*, charge -2, SMILES [*][Fe-2]123N4C5=CC6=[N+]1C(=CC1=C(C=C)C(C)=C(C=C7C(C)=C(CCC(=O)[O-])C(=[N+]72)C=C4C(CCC(=O)[O-])=C5C)N13)C(C)=C6C=C
- O2 (MNXM735438; chebi:15379), O2, charge 0, SMILES O=O
- (6Z)-hexadecenoyl-CoA (MNXM146466; chebi:74339), C37H60N7O17P3S, charge -4, SMILES CCCCCCCCC/C=C\CCCCC(=O)SCCNC(=O)CCNC(=O)[C@H](O)C(C)(C)COP(=O)([O-])OP(=O)([O-])OC[C@H]1O[C@@H](N2C=NC3=C2N=CN=C3N)[C@H](O)[C@@H]1OP(=O)([O-])[O-]
- an oxidized b-type cytochrome (MNXM726594; metacycM:Cytochromes-B-Oxidized), C34H30FeN4O4*, charge -1, SMILES [*][Fe-]123N4C5=CC6=[N+]1C(=CC1=C(C=C)C(C)=C(C=C7C(C)=C(CCC(=O)[O-])C(=[N+]72)C=C4C(CCC(=O)[O-])=C5C)N13)C(C)=C6C=C
- H2O (WATER; mnx:WATER), H2O, charge 0, SMILES [H]O[H]
EC numbers: 1.14.19.3 (acyl-CoA 6-desaturase)

The same reaction in each source database:
- MetaCyc RXN-16065: palmitoyl-CoA + dioxygen + 2 a ferrocytochrome b5 + 2 H+ => sapienoyl-CoA + 2 H2O + 2 a ferricytochrome b5
